Organism: Arabidopsis thaliana
Source: AraCyc PMN 17

Reactions in order:
1. formononetin + a reduced [NADPH-hemoprotein reductase] + dioxygen => 2-hydroxyformononetin + an oxidized [NADPH-hemoprotein reductase] + H2O (EC 1.14.14.89)
   enzyme: 4'-methoxyisoflavone 2'-hydroxylase, encoded by AT1G66540, AT3G28740, AT4G37330, AT4G37370, AT4G37320
   enzyme: CYP81F4 monooxygenase, encoded by AT4G37410
2. 2-hydroxyformononetin + NADPH + H+ => (3R)-vestitone + NADP+ (EC 1.3.1.45)
   enzyme: 2'-hydroxyisoflavone reductase, encoded by AT4G34540
3. (3R)-vestitone + NADPH + H+ => (3R,4R)-7,2'-dihydroxy-4'-methoxyisoflavanol + NADP+ (EC 1.1.1.348)
   enzyme: (3R)-2'-hydroxyisoflavanone reductase, encoded by AT2G45400
4. (3R,4R)-7,2'-dihydroxy-4'-methoxyisoflavanol => (-)-medicarpin + H2O (EC 4.2.1.139)
   no enzyme is linked to this step in the database

Genes (8): AT1G66540, CYP81F4, CYP81D11, CYP81D4, CYP81D8, CYP81D5, AT4G34540, BEN1

This is the pathway (-)-medicarpin biosynthesis

Identifier: PWY-2463
Pathway class: Isoflavonoid Phytoalexin Biosynthesis; Isoflavonoid Biosynthesis
References: PMID 15605242, 7866024, 28394400

Summary:
Pterocarpan phytoalexins are antimicrobial compounds in leguminous plants formed upon pathogenic attacks and similar biotic stress-related events. Medicarpin, first isolated from heartwood of the tropical tree Bobgunnia madagascariensis, is a major pterocarpan phytoalexin. It has been reported from many legumes, including alfalfa (Medicago sativa) [PMID 8071365], red clover (Trifolium pratense), broad bean (Vicia faba), all members of the Trigonella genus, and the model legume Medicago truncatula [PMID 15605242]. Medicarpin is found in both a (-) and a (+) conformations. While (-)-medicarpin appears to be the most common form, (+)-medicarpin has been reported from several plants such as Styphnolobium japonicum and Dalbergia congestiflora. The biosynthetic route of (-)-medicarpin starts with formononetin, a 4'-methoxylated isoflavone, which is also the origin for the pterocarpans (-)-maackiain in chickpea and (+)-pisatin in pea. All pterocarpans are easily induced and show time- and tissue-specific expression patterns [PMID 7866024]. Malonate glucosides of pterocarpans frequently accumulate constitutively in below-ground organs of legumes, indicating that under certain physiological circumstances a metabolic link exists between isoflavone conjugation reactions and pterocarpan synthesis. In leguminous plants pterocarpans have been found with different stereochemical orientation. Chick pea and alfalfa accumulate only (-)- or (6aR,11aR)-pterocarpans, whereas peanuts accumulate pterocarpans of the opposite stereochemistry (+)- (6aS, 11aS). Some legumes (e.g. the scholar tree, Sophora japonica) build up an racemic mixture of both (-)- and (+)-pterocarpans. The stereochemistry of this phytoalexins can be crucial since it has been found that pathogens cannot break down the opposite enantiomer of the pterocarpans usually found in their target plants. A study of the last enzyme of the pathway, EC 4.2.1.139, from Glycyrrhiza echinata has shown that the stereochemistry of the final product is determined by the chiral center at C-3. A (3R) configuration results in production of a (-) pterocarpan, while a (3S) configuration produces a (+)-pterocarpan. However, it is still not known at what step the conformation of the C-3 carbon is modified and by which enzyme [PMID 28394400].
